Cyclopropane Fatty Acid Biosynthesis

ModelSEED biochemistry holds 5 reactions in this class.

Broader classes: Fatty Acid Biosynthesis; Fatty Acid and Lipid Biosynthesis

Pathways whose reactions all fall in this class (2):
- cyclopropane fatty acid (CFA) biosynthesis (1 reactions)
- sterculate biosynthesis (4 reactions)